MYB118 regulon
Arabidopsis thaliana, ATRM (Arabidopsis Transcriptional Regulatory Map)

Regulator gene: AT3G27785, myb domain protein 118

Activated targets (1):
- LEC1 (AT1G21970), Histone superfamily protein: PMID 18695688
